Lipopolysaccharide biosynthesis in Thioalkalivibrio sulfidiphilus (strain HL-EbGR7)

Class: Bacterial outer membrane biogenesis

Member: 2-dehydro-3-deoxyphosphooctonate aldolase, gene kdsA (Tgr7_1183), UniProt B8GQ74, EC 2.5.1.55
  D-arabinose 5-phosphate + phosphoenolpyruvate + H2O = 3-deoxy-alpha-D-manno-2-octulosonate-8-phosphate + phosphate [RHEA:14053]
  Location: Cytoplasm
  Evidence for the pathway: by sequence model
Member: 3-deoxy-manno-octulosonate cytidylyltransferase, gene kdsB (Tgr7_1375), UniProt B8GR40, EC 2.7.7.38
  3-deoxy-alpha-D-manno-oct-2-ulosonate + CTP = CMP-3-deoxy-beta-D-manno-octulosonate + diphosphate [RHEA:23448]
  Location: Cytoplasm
  Function: Activates KDO (a required 8-carbon sugar) for incorporation into bacterial lipopolysaccharide in Gram-negative bacteria.
  Evidence for the pathway: by sequence model
